Hnrnpul2: innate immunity interactions
Curated in InnateDB. Organism: Mus musculus.

Eed interacts with Hnrnpul2 (physical association). coimmunoprecipitation, stem cell, embryo, PMID 24457600; affinity chromatography technology, PMID 24457600